Organism: Mus musculus
Source: PhosphoSitePlus kinase-substrate dataset
Notation: residue and position, then seven residues on each side, with modifiable residues in lower case

Substrates (1):
- H3c1 (H3 clustered histone 1): S10 tkQTARkstGGkAPr in Histone (in vivo); S10 tkQTARkstGGkAPr in Histone (in vitro, human kinase); K14 ARkstGGkAPrkQLA in Histone (in vitro, human kinase)

Kinase: Rps6ka4 (ribosomal protein S6 kinase A4)
